Organism: Homo sapiens

Steps in order:

(1) Phosphorylation reaction
Inputs: MKK4
Outputs: MKK4_p {phosphorylated}
Location: cytosol
Catalysed by: TAK1_act [extrinsic component of cytoplasmic side of plasma membrane]
Where:
  MKK4: any of MAP2K4
  MKK4_p: any of MAP2K4
  TAK1_act: family of Homo sapiens MAP3K7; Caenorhabditis elegans mom-4
Evidence (PubMed): 16123807
Next: step 2

(2) Phosphorylation reaction
Inputs: JNK
Outputs: JNK_p {phosphorylated}
Location: cytosol
Catalysed by: MKK4_p {phosphorylated}
Where:
  JNK: any of MAPK8, MAPK9, MAPK10
  JNK_p: any of MAPK8, MAPK9, MAPK10
Evidence (PubMed): 16123807
Next: step 3

(3) Translocation
Inputs: JNK_p {phosphorylated} [cytosol]
Outputs: JNK_p {phosphorylated} [nucleus]
Evidence (PubMed): 16123807
Next: step 4

(4) Phosphorylation reaction
Inputs: c-JUN
Outputs: c-JUN_p {phosphorylated}
Location: nucleus
Catalysed by: JNK_p {phosphorylated}, JUN phosphorylation
Where:
  c-JUN: any of JUN
  c-JUN_p: any of JUN
Evidence (PubMed): 16123807

Members (6): JUN, MAP2K4, MAP3K7, MAPK10, MAPK8, MAPK9
Caenorhabditis elegans genes: mom-4

Pathway: JNK cascade ( TGF-beta signaling(through TAK1) )
INOH (Pathway Commons 12) MI0018297; GO: JNK cascade (GO:0007254)

Evidence (PubMed): 16123807